Relations of Homo sapiens ETAA1 in Comparative Toxicogenomics Database, through Pathway Commons
Pathway Commons computed the links between genes from records about chemicals. Many just mean that two genes share a chemical or a treatment in the cited papers.

ETAA1 has its expression controlled by NOG [PMID 27188386].
ETAA1 is affected by (-)-epigallocatechin 3-gallate [PMID 22079256]; 17beta-estradiol [PMID 22574217]; FR900359 [PMID 37730182]; Salinomycin [PMID 19682730]; Silver [PMID 26014281]; aflatoxin M1 [PMID 30928695]; aristolochic acid A [PMID 33212167]; bisphenol A [PMID 31601247]; cisplatin [PMID 27392435]; copper(II) sulfate [PMID 19549813]; crocidolite asbestos [PMID 29523930]; cyclosporin A [PMID 25562108]; dicrotophos [PMID 28302478]; dorsomorphin [PMID 27188386]; iron dichloride [PMID 35984750]; methylmercury chloride [PMID 28001369]; p-chloromercuribenzoic acid [PMID 26272509, 27188386]; perfluorooctane-1-sulfonic acid [PMID 27153767]; potassium chromate [PMID 22079256]; testosterone [PMID 33359661]; urethane [PMID 28818685].